SERP1 (Homo sapiens): relations recorded in Comparative Toxicogenomics Database

SERP1 is affected by Gold [PMID 28433809]; aflatoxin B1 [PMID 27153756]; all-trans-retinoic acid [PMID 33167477]; bisphenol A [PMID 25181051, 30903817]; cadmium atom [PMID 35301059]; celastrol [PMID 17010675]; cisplatin [PMID 19561079, 27392435]; clothianidin [PMID 31626844]; copper(II) sulfate [PMID 19549813]; cyclosporin A [PMID 19770486, 20106945, 21632981, 25562108, 27989131]; diuron [PMID 35967413]; doxorubicin [PMID 29803840]; entinostat [PMID 27188386]; gedunin [PMID 17010675]; genistein [PMID 17341692, 26865667]; methylmercury chloride [PMID 28001369]; nickel atom [PMID 25583101]; ozone [PMID 35430440]; paracetamol [PMID 29067470, 33387578]; poly(ethylene imine) [PMID 28433809]; sodium arsenite [PMID 28595984, 34032870]; sunitinib [PMID 31533062]; thapsigargin [PMID 22378314, 24247028]; trichostatin A [PMID 24935251]; tunicamycin [PMID 22378314, 29453283].
SERP1 is affected by valproic acid [PMID 23179753, 24383497, 29154799]; vorinostat [PMID 27188386].